PdxR regulon
Propionibacterium acnes KPA171202, RegPrecise 3

Biological process: Pyridoxine biosynthesis
Effector: Pyridoxal-5-phosphate
Regulator family: GntR/MocR
Regulator locus tag: PPA0964
Regulog: PdxR - Frankineae/Propionibacterineae/Pseudonocardiaceae
Regulator type: Transcription factor
Regulation mode: activator
Size: 2 genes in 1 operons
Method: comparative genomics reconstruction; positions are relative to the first gene's start codon

Regulated operons:
- pdxS-pdxT. Site: AAAGTGGTCT-(14)-TATATGGATC-(7)-GAACCACAAT at -61 (score 13.6). Genes: pdxS (PPA0965): Pyridoxine biosynthesis glutamine amidotransferase, synthase subunit (EC 2.4.2.-); pdxT (PPA0966): Pyridoxine biosynthesis glutamine amidotransferase, glutaminase subunit (EC 2.4.2.-).
